relBE-hokD
Escherichia coli K-12 MG1655, RegulonDB 14.5

Location: 1645119-1645872, reverse strand
Promoter sequences: the transcription start is the capital letter

Genes in order:
1. relB (b1564): Qin prophage; antitoxin/DNA-binding transcriptional repressor RelB
2. relE (b1563): Qin prophage; mRNA interferase toxin RelE
3. hokD (b1562): Qin prophage; toxic protein HokD

Transcription units:
- hokD. Weak evidence.
- relB, relE. Weak evidence.
- relB, relE, hokD, from promoter relBp (sigma70), start -31 from relB, sequence cgactactttctgacttccttcgtgacttgccctaagcatgttgtagtgcgatacttgtaAtgacatttgtaattacaaga; repressed by RelB, RelBE; ends at a mapped terminator. Weak evidence, PMID 2990907.
